# 5'-Dephospho-DNA
KEGG compound C02374

Properties
  Formula: C10H17O8PR2(C5H8O5PR)n

Reactions
  ATP + 5'-Dephospho-DNA <=> ADP + 5'-Phospho-DNA (R03840, EC 2.7.1.78)

Comment
  Generic compound in reaction hierarchy

Cross-references
  PubChem: 5416
